Candidate Homo sapiens genes, from OCR of the figure and alias matching: SLC25A12, CES2, CASR, CXADR, PRKAR1A, SPG7, NR1I3, TRIM13, CXADRP1

Caption: Proposed mechanisms of effect of CO on presynaptic neurons and postsynaptic neurons on change to lactate as metabolic substrate. Ca2+signaling has been proposed as the primary determiner of change from glucose to lactate metabolism in the brain. CO could block both NMDA R and VGCC allowing less Ca2+ to reach the cytoplasm. This would decrease the amount of glucose available for the mitochondrial TCA cycle in both the presynaptic and postsynaptic neurons. Physiologic cystosol Ca2+ also binds to aralar which allows an increase in malate transfer into the mitochondria and a change to the CiMASH pathway.
Paper: Neuroprotective, neurotherapeutic, and neurometabolic effects of carbon monoxide. Vicki L Mahan. Med Gas Res. 2012;2:32-32. PMC3599315, F1
Pathway figure: Proposed mechanisms of effect of CO on presynaptic neurons and postsynaptic neurons on change to lactate as metabolic substrate
